Reaction: O2 + 3,4-Dihydroxy-9,10-secoandrosta-1,3,5(10)-triene-9,17-dione <-> 3-Hydroxy-5,9,17-trioxo-4,5:9,10-disecoandrosta-1(10),2-dien-4-oate (SABIO-RK)
Pathways: Degradation of aromatic compounds; Metabolic pathways; Microbial metabolism in diverse environments; Steroid degradation
KEGG Reaction: R04597
MetaNetX Reaction: MNXR173047

Mycobacterium tuberculosis: 3,4-dihydroxy-9,10-secoandrosta-1,3,5(10)-triene-9,17-dione 4,5-dioxygenase (EC 1.13.11.25).
  - O2 + 3,4-Dihydroxy-9,10-secoandrosta-1,3,5(10)-triene-9,17-dione => 3-Hydroxy-5,9,17-trioxo-4,5:9,10-disecoandrosta-1(10),2-dien-4-oate; recombinant; pH 8, 24.9 °C; Km(3,4-Dihydroxy-9,10-secoandrosta-1,3,5(10)-triene-9,17-dione) 9e-07 ± 5e-07 M, Vmax/Km(3,4-Dihydroxy-9,10-secoandrosta-1,3,5(10)-triene-9,17-dione) 790 ± 370 s^-1, Vmax 1.2e-05 ± 4e-06 M s^-1